Source: MetaCyc pathway diagram

Processes:
1. AIR + SAM => 5'-deoxyadenosine + met + 3 H+ + formate + HMP-P + CO
   catalysed by: ThiC (inhibited by HMP-P, thiamine); ThiC; phosphomethylpyrimidine synthase [chloroplast]
2. HMP-P + ATP => ADP + HMP-PP
   catalysed by: ThiD; THI21; 4-amino-2-methyl-5-phosphomethylpyrimidine kinase; THI20
3. a [protein]-L-cysteine + gly + NAD+ => 2 H+ + a [protein]-2-aminoprop-2-enoate + ADP-5-ethyl-4-methylthiazole-2-carboxylate + 3 H2O + nicotinamide
   catalysed by: THI4; thiazole synthase
4. ADP-5-ethyl-4-methylthiazole-2-carboxylate + H2O => AMP + H+ + CO2 + 4-methyl-5-(2-phosphooxyethyl)thiazole
   catalysed by: thiazole synthase; THI4
5. H+ + HMP-PP + 4-methyl-5-(2-phosphooxyethyl)thiazole => thiamine phosphate + diphosphate
   catalysed by: YPL214C (inhibited by p-chloromercuribenzoate); 4-amino-2-methyl-5-phosphomethylpyrimidine kinase; ThiE; ThiE (needs or is activated by Mg2+) (inhibited by ADP, acetyl phosphate, GTP, CTP, ATP, UTP, diphosphate, phosphoenolpyruvate, Nω-phosphocreatine)
6. H2O + thiamine phosphate => thiamine + phosphate
   catalysed by: AT4G29530.1; AT5G32470; RsgA
7. thiamine + ATP => thiamine diphosphate + H+ + AMP
   catalysed by: thiamine pyrophosphokinase 2; ThiN; thiamine pyrophosphokinase 1; YOR143C

The pathway described above is: superpathway of thiamine diphosphate biosynthesis III (eukaryotes)

Identifier: THISYNARA-PWY
